# Transferred to 1.17.99.5
EC 1.17.1.6
Class: Oxidoreductases > Acting on CH or CH2 groups > With NAD+ or NADP+ as acceptor

[Comment]
Transferred entry: bile-acid 7alpha-dehydroxylase. Now EC 1.17.99.5, bile-acid 7alpha-dehydroxylase. It is now known that FAD is the acceptor and not NAD+ as was thought previously

[History]
EC 1.17.1.6 created 2005, deleted 2006
